A KEGG ortholog group

Functional classification:
KEGG Orthology (KO) > Brite Hierarchies > Protein families: signaling and cellular processes > Transporters
KEGG Orthology (KO) > Brite Hierarchies > Protein families: signaling and cellular processes > Antimicrobial resistance genes
Transporters > Major facilitator superfamily (MFS) > Drug transporters > Drug:H+ antiporter-3 (12 spanner) (DHA3)
Antimicrobial resistance genes > Gene variants > Tetracycline resistance genes > Transporters

Name of this ortholog: MFS transporter, DHA3 family, tetracycline resistance protein
KEGG ortholog K18215
Symbol: tetV

Cross-references:
TC: 2.A.1.21.3

References:
De Rossi E et al. Molecular cloning and functional analysis of a novel tetracycline resistance determinant, tet(V), from Mycobacterium smegmatis. Antimicrob Agents Chemother 42:1931-7 (1998) PMID:9687386
